# ITGA2+ITGB1
Organism: Homo sapiens

Ligands in cell-cell communication lists:
1. COL1A1 (Collagen alpha-1(I) chain): listed by CellChatDB (via LIANA), CellChatDB v2, CellPhoneDB (via LIANA), Cellinker (via LIANA), ICELLNET (via LIANA), LIANA consensus, OmniPath ligrecextra; COLLAGEN signalling; ecm-receptor; KEGG: hsa04512; stimulation; PMID 35267698, 11856343, 7688313, 16988024, 26857815, 15147720, 2156854, 21421911, 11359786
2. COL1A2 (Collagen alpha-2(I) chain): listed by CellChatDB (via LIANA), CellChatDB v2, CellPhoneDB (via LIANA), Cellinker (via LIANA), ICELLNET (via LIANA), LIANA consensus, OmniPath ligrecextra; COLLAGEN signalling; ecm-receptor; KEGG: hsa04512; PMID 16988024, 26857815, 2156854, 21421911, 15147720
3. COL2A1 (Collagen alpha-1(II) chain): listed by CellChatDB (via LIANA), CellChatDB v2, CellPhoneDB (via LIANA), Cellinker (via LIANA), ICELLNET (via LIANA), LIANA consensus, OmniPath ligrecextra; COLLAGEN signalling; ecm-receptor; KEGG: hsa04512; stimulation; PMID 7688313, 16988024, 26857815, 15147720, 21421911
4. COL4A1 (Collagen alpha-1(IV) chain): listed by CellChatDB (via LIANA), CellChatDB v2, CellPhoneDB (via LIANA), ICELLNET (via LIANA), LIANA consensus, OmniPath ligrecextra; COLLAGEN signalling; ecm-receptor; KEGG: hsa04512; stimulation; PMID 16988024, 26857815, 15147720, 21421911, 12123670
5. COL4A2 (Collagen alpha-2(IV) chain): listed by CellChatDB (via LIANA), CellChatDB v2, CellPhoneDB (via LIANA), ICELLNET (via LIANA), LIANA consensus, OmniPath ligrecextra; COLLAGEN signalling; ecm-receptor; KEGG: hsa04512; stimulation; PMID 16988024, 26857815, 15147720, 21421911, 12123670
6. COL4A3 (Collagen alpha-3(IV) chain): listed by CellChatDB (via LIANA), CellChatDB v2, CellPhoneDB (via LIANA), ICELLNET (via LIANA), LIANA consensus, OmniPath ligrecextra; COLLAGEN signalling; ecm-receptor; KEGG: hsa04512; stimulation; PMID 16988024, 26857815, 15147720, 21421911, 12123670
7. COL4A4 (Collagen alpha-4(IV) chain): listed by CellChatDB (via LIANA), CellChatDB v2, CellPhoneDB (via LIANA), ICELLNET (via LIANA), LIANA consensus, OmniPath ligrecextra; COLLAGEN signalling; ecm-receptor; KEGG: hsa04512; stimulation; PMID 16988024, 26857815, 15147720, 21421911, 12123670
8. COL4A5 (Collagen alpha-5(IV) chain): listed by CellChatDB (via LIANA), CellChatDB v2, CellPhoneDB (via LIANA), ICELLNET (via LIANA), LIANA consensus, OmniPath ligrecextra; COLLAGEN signalling; ecm-receptor; KEGG: hsa04512; PMID 15147720, 21421911, 16988024, 26857815
9. COL4A6 (Collagen alpha-6(IV) chain): listed by CellChatDB (via LIANA), CellChatDB v2, CellPhoneDB (via LIANA), ICELLNET (via LIANA), LIANA consensus, OmniPath ligrecextra; COLLAGEN signalling; ecm-receptor; KEGG: hsa04512; stimulation; PMID 16988024, 26857815, 15147720, 21421911, 12123670
10. COL6A1 (Collagen alpha-1(VI) chain): listed by CellChatDB (via LIANA), CellChatDB v2, CellPhoneDB (via LIANA), ICELLNET (via LIANA), LIANA consensus, OmniPath ligrecextra; COLLAGEN signalling; ecm-receptor; KEGG: hsa04512; PMID 15147720, 21421911, 16988024, 26857815
11. COL6A2 (Collagen alpha-2(VI) chain): listed by CellChatDB (via LIANA), CellChatDB v2, CellPhoneDB (via LIANA), ICELLNET (via LIANA), LIANA consensus, OmniPath ligrecextra; COLLAGEN signalling; ecm-receptor; KEGG: hsa04512; PMID 15147720, 21421911, 16988024, 26857815
12. COL6A3 (Collagen alpha-3(VI) chain): listed by CellChatDB (via LIANA), CellChatDB v2, CellPhoneDB (via LIANA), ICELLNET (via LIANA), LIANA consensus, OmniPath ligrecextra; COLLAGEN signalling; ecm-receptor; KEGG: hsa04512; PMID 15147720, 21421911, 16988024, 26857815
13. COL6A5 (Collagen alpha-5(VI) chain): listed by CellChatDB (via LIANA), CellChatDB v2, CellPhoneDB (via LIANA), ICELLNET (via LIANA), LIANA consensus, OmniPath ligrecextra; COLLAGEN signalling; ecm-receptor; KEGG: hsa04512; PMID 15147720, 21421911, 16988024, 26857815
14. COL6A6 (Collagen alpha-6(VI) chain): listed by CellChatDB (via LIANA), CellChatDB v2, CellPhoneDB (via LIANA), ICELLNET (via LIANA), LIANA consensus, OmniPath ligrecextra; COLLAGEN signalling; ecm-receptor; KEGG: hsa04512; PMID 15147720, 21421911, 16988024, 26857815
15. COL9A1 (Collagen alpha-1(IX) chain): listed by CellChatDB (via LIANA), CellChatDB v2, CellPhoneDB (via LIANA), ICELLNET (via LIANA), LIANA consensus, OmniPath ligrecextra; COLLAGEN signalling; ecm-receptor; KEGG: hsa04512; PMID 15147720, 21421911, 16988024, 26857815
16. COL9A2 (Collagen alpha-2(IX) chain): listed by CellChatDB (via LIANA), CellChatDB v2, CellPhoneDB (via LIANA), ICELLNET (via LIANA), LIANA consensus, OmniPath ligrecextra; COLLAGEN signalling; ecm-receptor; KEGG: hsa04512; PMID 15147720, 21421911, 16988024, 26857815
17. COL9A3 (Collagen alpha-3(IX) chain): listed by CellChatDB (via LIANA), CellChatDB v2, CellPhoneDB (via LIANA), ICELLNET (via LIANA), LIANA consensus, OmniPath ligrecextra; COLLAGEN signalling; ecm-receptor; KEGG: hsa04512; PMID 15147720, 21421911, 16988024, 26857815
18. CDH1 (Cadherin-1): listed by Baccin 2019 (via LIANA), CellChatDB (via LIANA), CellChatDB v2, CellPhoneDB (via LIANA), LIANA consensus; CDH1 signalling; cell-cell contact; PMID 12392763
19. CHAD (Chondroadherin): listed by CellChatDB (via LIANA), CellChatDB v2, Cellinker (via LIANA), LIANA consensus, OmniPath ligrecextra; CHAD signalling; ecm-receptor; KEGG: hsa04512; PMID 9281592
20. LAMA1 (Laminin subunit alpha-1): listed by CellChatDB (via LIANA), CellChatDB v2, Cellinker (via LIANA), LIANA consensus, OmniPath ligrecextra; LAMININ signalling; ecm-receptor; KEGG: hsa04512; PMID 9688542
21. LAMC1 (Laminin subunit gamma-1): listed by CellChatDB (via LIANA), CellChatDB v2, CellPhoneDB (via LIANA), LIANA consensus, OmniPath ligrecextra; LAMININ signalling; ecm-receptor; KEGG: hsa04512
22. LAMA2 (Laminin subunit alpha-2): listed by CellChatDB (via LIANA), CellChatDB v2, LIANA consensus, OmniPath ligrecextra; LAMININ signalling; ecm-receptor; KEGG: hsa04512
23. LAMA3 (Laminin subunit alpha-3): listed by CellChatDB (via LIANA), CellChatDB v2, LIANA consensus, OmniPath ligrecextra; LAMININ signalling; ecm-receptor; KEGG: hsa04512
24. LAMA4 (Laminin subunit alpha-4): listed by CellChatDB (via LIANA), CellChatDB v2, LIANA consensus, OmniPath ligrecextra; LAMININ signalling; ecm-receptor; KEGG: hsa04512
25. LAMA5 (Laminin subunit alpha-5): listed by CellChatDB (via LIANA), CellChatDB v2, LIANA consensus, OmniPath ligrecextra; LAMININ signalling; ecm-receptor; KEGG: hsa04512
26. LAMB1 (Laminin subunit beta-1): listed by CellChatDB (via LIANA), CellChatDB v2, LIANA consensus, OmniPath ligrecextra; LAMININ signalling; ecm-receptor; KEGG: hsa04512
27. LAMB2 (Laminin subunit beta-2): listed by CellChatDB (via LIANA), CellChatDB v2, LIANA consensus, OmniPath ligrecextra; LAMININ signalling; ecm-receptor; KEGG: hsa04512
28. LAMB3 (Laminin subunit beta-3): listed by CellChatDB (via LIANA), CellChatDB v2, LIANA consensus, OmniPath ligrecextra; LAMININ signalling; ecm-receptor; KEGG: hsa04512
29. LAMC2 (Laminin subunit gamma-2): listed by CellChatDB (via LIANA), CellChatDB v2, LIANA consensus, OmniPath ligrecextra; LAMININ signalling; ecm-receptor; KEGG: hsa04512
30. LAMC3 (Laminin subunit gamma-3): listed by CellChatDB (via LIANA), CellChatDB v2, LIANA consensus, OmniPath ligrecextra; LAMININ signalling; ecm-receptor; KEGG: hsa04512
31. COL10A1 (Collagen alpha-1(X) chain): listed by CellPhoneDB (via LIANA), ICELLNET (via LIANA), LIANA consensus
32. COL11A1 (Collagen alpha-1(XI) chain): listed by CellPhoneDB (via LIANA), ICELLNET (via LIANA), LIANA consensus
33. COL11A2 (Collagen alpha-2(XI) chain): listed by CellPhoneDB (via LIANA), ICELLNET (via LIANA), LIANA consensus
34. COL12A1 (Collagen alpha-1(XII) chain): listed by CellPhoneDB (via LIANA), ICELLNET (via LIANA), LIANA consensus
35. COL13A1 (Collagen alpha-1(XIII) chain): listed by CellPhoneDB (via LIANA), ICELLNET (via LIANA), LIANA consensus
36. COL14A1 (Collagen alpha-1(XIV) chain): listed by CellPhoneDB (via LIANA), ICELLNET (via LIANA), LIANA consensus
37. COL15A1 (Collagen alpha-1(XV) chain): listed by CellPhoneDB (via LIANA), ICELLNET (via LIANA), LIANA consensus
38. COL16A1 (Collagen alpha-1(XVI) chain): listed by CellPhoneDB (via LIANA), ICELLNET (via LIANA), LIANA consensus
39. COL17A1 (Collagen alpha-1(XVII) chain): listed by CellPhoneDB (via LIANA), ICELLNET (via LIANA), LIANA consensus
40. COL18A1 (Collagen alpha-1(XVIII) chain): listed by CellPhoneDB (via LIANA), ICELLNET (via LIANA), LIANA consensus
41. COL19A1 (Collagen alpha-1(XIX) chain): listed by CellPhoneDB (via LIANA), ICELLNET (via LIANA), LIANA consensus
42. COL20A1 (Collagen alpha-1(XX) chain): listed by CellPhoneDB (via LIANA), ICELLNET (via LIANA), LIANA consensus
43. COL21A1 (Collagen alpha-1(XXI) chain): listed by CellPhoneDB (via LIANA), ICELLNET (via LIANA), LIANA consensus
44. COL22A1 (Collagen alpha-1(XXII) chain): listed by CellPhoneDB (via LIANA), ICELLNET (via LIANA), LIANA consensus
45. COL24A1 (Collagen alpha-1(XXIV) chain): listed by CellPhoneDB (via LIANA), ICELLNET (via LIANA), LIANA consensus
46. COL26A1 (Collagen alpha-1(XXVI) chain): listed by CellPhoneDB (via LIANA), ICELLNET (via LIANA), LIANA consensus
47. COL27A1 (Collagen alpha-1(XXVII) chain): listed by CellPhoneDB (via LIANA), ICELLNET (via LIANA), LIANA consensus
48. COL28A1 (Collagen alpha-1(XXVIII) chain): listed by CellPhoneDB (via LIANA), ICELLNET (via LIANA), LIANA consensus
49. COL3A1 (Collagen alpha-1(III) chain): listed by CellPhoneDB (via LIANA), ICELLNET (via LIANA), LIANA consensus
50. COL5A1 (Collagen alpha-1(V) chain): listed by CellPhoneDB (via LIANA), ICELLNET (via LIANA), LIANA consensus
51. COL5A2 (Collagen alpha-2(V) chain): listed by CellPhoneDB (via LIANA), ICELLNET (via LIANA), LIANA consensus
52. COL5A3 (Collagen alpha-3(V) chain): listed by CellPhoneDB (via LIANA), ICELLNET (via LIANA), LIANA consensus
53. COL7A1 (Collagen alpha-1(VII) chain): listed by CellPhoneDB (via LIANA), ICELLNET (via LIANA), LIANA consensus
54. COL8A1 (Collagen alpha-1(VIII) chain): listed by CellPhoneDB (via LIANA), ICELLNET (via LIANA), LIANA consensus
55. COL8A2 (Collagen alpha-2(VIII) chain): listed by CellPhoneDB (via LIANA), ICELLNET (via LIANA), LIANA consensus
56. CSPG4 (Chondroitin sulfate proteoglycan 4): listed by Cellinker (via LIANA), ICELLNET v2; Cell adhesion; PMID 11278606
57. HSPG2 (Basement membrane-specific heparan sulfate proteoglycan core protein): listed by Baccin 2019 (via LIANA)